Relations of Homo sapiens ARAP2 in Comparative Toxicogenomics Database, through Pathway Commons
This database curates links between chemicals and genes. Its gene-to-gene pairs are inferred by rule, often only because both genes are linked to the same chemical, so the cited papers may not show a direct effect.

ARAP2 has its expression controlled by NOG [PMID 27188386].
ARAP2 has its state changed by AQP7 [PMID 11972053, 32406909]; AQP9 [PMID 11972053, 19341753, 32406909]; AS3MT [PMID 28537708, 32406909]; CTSL [PMID 23968587, 32406909]; GSTO1 [PMID 16930657, 32406909]; PNP [PMID 12928150, 19248796, 32406909]; SLCO1B1 [PMID 16479312, 32406909].
ARAP2 is affected by (-)-demecolcine [PMID 23649840]; 17beta-estradiol [PMID 31614463]; 17beta-hydroxy-5alpha-androstan-3-one [PMID 29581250]; 3-Nitrobenzanthrone [PMID 34036453]; Aflatoxin B2 alpha [PMID 30157460]; CGP 52608 [PMID 28238834]; Lactic Acid [PMID 30851411]; N(alpha)-methyl-L-tryptophan [PMID 31054353]; S-(1,2-dichlorovinyl)-L-cysteine [PMID 35811015]; Vincristine [PMID 23649840]; Zinc deficiency [PMID 18593933]; aflatoxin B1 [PMID 20106945, 30157460]; all-trans-retinoic acid [PMID 33167477]; aristolochic acid A [PMID 33212167]; arsenite(3-) [PMID 32406909]; azathioprine [PMID 22623647]; benzo[a]pyrene [PMID 19770486, 27901495, 32234424]; bis(2-ethylhexyl) phthalate [PMID 31163220]; calcitriol [PMID 21592394]; cisplatin [PMID 27392435]; clorgyline [PMID 19691856]; coenzyme Q10 [PMID 21370964]; cyclosporin A [PMID 20106945, 25562108]; dorsomorphin [PMID 27188386]; doxorubicin [PMID 29803840].
ARAP2 is affected by fonofos [PMID 22847954]; formaldehyde [PMID 23649840]; lipopolysaccharide [PMID 21370964, 35811015]; mercury dibromide [PMID 26272509, 27188386]; nickel sulfate [PMID 22714537]; p-chloromercuribenzoic acid [PMID 26272509, 27188386]; panobinostat [PMID 26272509, 27188386]; paracetamol [PMID 29067470]; parathion [PMID 22847954]; perfluorooctane-1-sulfonic acid [PMID 27153767]; perfluorooctanoic acid [PMID 36326898]; phenylmercury acetate [PMID 26272509, 27188386]; potassium chromate [PMID 22714537]; quercitrin [PMID 25193878]; rotenone [PMID 29955902]; silicon dioxide [PMID 25351596]; terbufos [PMID 22847954]; testosterone [PMID 21592394, 33359661]; trichostatin A [PMID 24935251, 26272509, 27188386]; triclosan [PMID 30510588]; urethane [PMID 28818685]; valproic acid [PMID 23179753, 24383497, 24935251, 26272509, 27188386, 29154799].
ARAP2 is in a complex with G3BP1; RORA.